Organism: Homo sapiens

Regulation collected from pathway and interaction resources:
- [this gene product] ([this gene product]) acts on [this gene product] [DIP, HINT, dbPTM, iPTMnet; PMID 27320834, 21981917]
- STAT6 (Signal transducer and activator of transcription 6) regulates transcription of [this gene product] [PAZAR; PMID 21828071]

Intercellular roles and location: intracellular, peripheral, transmembrane

Target: NAA60
Identifier: Q9H7X0
Protein name: N-alpha-acetyltransferase 60